# Havcr1
Organism: Mus musculus
Protein name: Hepatitis A virus cellular receptor 1 homolog

Ligands in cell-cell communication lists:
- Havcr1 (Hepatitis A virus cellular receptor 1 homolog): listed by ConnectomeDB2025; PMID 17363299
- Timd4 (T-cell immunoglobulin and mucin domain-containing protein 4): listed by ConnectomeDB2025; PMID 15793576, 28949386